# TCF7L2 (transcription factor 7 like 2)

Organism: Homo sapiens
Source: PhosphoSitePlus regulatory sites

Modified sites with a known effect (4):
- K173 acetylation: LQSRQALkDARSPSP | domain CTNNB1_binding | function: protein conformation | process: transcription, induced | note: decreases susceptibility to HBP1 mediated repression, has a strong influence on the structure of TCF7L2-DNA complex | PMID 23613959
- S177 phosphorylation: QALKDARsPSPAHIV | domain CTNNB1_binding | process: transcription, induced | PMID 20530691
- T201 phosphorylation: PHHVHPLtPLITYSN | domain CTNNB1_binding | function: molecular association, regulation | other binding: DNA (disrupted) | note: Beta-catenin-TCF7L2 complex DNA binding | PMID 12556497
- T212 phosphorylation: TYSNEHFtPGNPPPH | domain CTNNB1_binding | function: molecular association, regulation | other binding: DNA (disrupted) | note: Beta-catenin-TCF7L2 complex DNA binding | PMID 12556497

Protein type: Apoptosis; Cell cycle regulation; Cell development/differentiation; DNA-binding; Motility/polarity/chemotaxis; Transcription factor
UniProt: Q9NQB0
